RPL10AP6 (Homo sapiens): relations recorded in Comparative Toxicogenomics Database

RPL10AP6 is affected by chloropicrin [PMID 26352163]; temozolomide [PMID 31758290].